Automatic matches of the figure's words to Homo sapiens gene names (unchecked): LIFR, USP13, CDH1, LIF, HOXD10, PTEN, C2, C3

Caption: (A) Functional involvement of USP13, miR-10b, miR-9, and LIFR in different stages of breast cancer progression. (B) Therapeutic silencing of miR-10b as an antimetastatic strategy. (C) Antimetastatic therapeutic strategies that target the miR-9–LIFR-Hippo-YAP signaling pathway. miR-9 antagomirs and LIFR ligands (such as LIF) could be used for tumors with down-regulation but not complete loss of LIFR, whereas agents targeting the functional YAP targets (such as CTGF) may be useful for LIFR-negative tumors. LIF (rhuLIF, AM424, emfilermin) is a therapeutic agent tested in phase 1 and phase 2 clinical trials to treat neuropathy. A CTGF-neutralizing antibody (FG-3019) has been tested in phase 1 and phase 2 clinical trials to treat fibrosis and metastatic pancreatic cancer. (D) DUBs or their downstream signaling components as druggable targets.
Paper: Determinants of Breast Cancer Progression. Li Ma. Sci Transl Med. ;6(243):243fs25-243fs25. PMC4157363, Fig. 1
Pathway figure: Determinants of Breast Cancer Progression
